Pathway figure: Arterial–venous specification in the developing embryo
Paper: Artery and vein formation: a tug of war between different forces. Fu-Jung Lin, et al. EMBO Rep. 2007 Oct;8(10):920-924. PMC2002564, Figure 1
Automatic matches of the figure's words to Homo sapiens gene names (unchecked): SHH, FOXE1, EPHB4

Caption: Model of arterial–venous specification in the developing embryo. Sonic hedgehog (Shh) secreted by the notochord and floor plate induces vascular endothelial growth factor (Vegf) levels in the somites, which in turn activate angioblasts arising from the lateral plate mesoderm. Within an arterial-fated angioblast, Vegf interacts with the Vegf receptor 2 (Vegfr2)–neuropilin 1 (NP-1) complex to activate downstream phospholipase Cγ-1 (Plc-γ)–extracellular signal-regulated kinase (Erk) and Notch signalling pathways, thereby inducing arterial marker expression, such as ephrin B2 (efnb2). Forkhead box c 1 (Foxc1)/Foxc2 proteins activate the Notch pathway by inducing the expression of Delta-like 4 (Dll4), thereby leading to an arterial fate. Conversely, chicken ovalbumin upstream promoter transcription factor II (COUP-TFII) and phosphatidylinositol-3 kinase (PI3K)–Akt signalling promote venous fate by suppression of the Notch pathway and Erk signalling, respectively, thereby repressing arterial fate. COUP-TFII not only suppresses the Notch pathway, but also inhibits NP-1 expression, therefore attenuating Vegf and downstream Notch activation. Unconfirmed interactions are indicated by question marks. This figure was adapted from a model presented by . Ephb4, B4 ephrin receptor; grl, gridlock; Hey, hairy-and-enhancer-of-split related; Mek, mitogen-activated protein kinase kinase; Pkc, protein kinase c.
